Methacycline Action Pathway
Source: PathBank, through Pathway Commons. Organism: Homo sapiens.
These relations were computed from reaction records, so a cited paper may support only one of the underlying steps.

Network:
ATP is used to produce adenosine 5'-monophosphate, diphosphate(4-).

Genes (0): 
Small molecules (3): ATP; adenosine 5'-monophosphate; diphosphate(4-)